MNXR130363: 5'-nucleotidase

Reaction: adenosine + diphosphate = ADP + H2O
Mass and charge balanced.
EC numbers: 3.1.3.5 (5'-nucleotidase)

The same reaction in each source database:
- SABIO-RK 11265: ADP + H2O = Diphosphate + Adenosine
